Pathway figure: Ribosome 30S small subunit (SSU) assembly pathway, domain composition of ABC transporters, and nucleotide metabolism in Syn3A
Paper: Assembly of Macromolecular Complexes in the Whole-Cell
Model of a Minimal Cell. Enguang Fu, et al. J Phys Chem B. 2025 Dec 22;130(1). PMC12794154, F1

Caption: Ribosome 30S small subunit (SSU) assembly pathway, domain composition of ABC transporters, and nucleotide metabolism in Syn3A. (a) Hierarchical and parallel assembly pathway of SSU with 145 assembly intermediates, where the thickness of edges represents the fluxes. The marked green pathway represents the reduced assembly pathway with the largest flux and 19 intermediates. Adapted from Earnest, T. M.; Lai, J.; Chen, K.; Hallock, M. J.; Williamson, J. R.; Luthey-Schulten, Z. Toward a Whole-Cell Model of Ribosome Biogenesis: Kinetic Modeling of the SSU Assembly. Biophysical Journal 2015, 109, 1117–1135. Copyright 2015/ELSEVIER. (b) Typical domain composition of the ABC transporter in Gram-positive organisms. SBP: Substrate Binding Protein, TMD: Transmembrane Domain, NBD: Nucleotide Binding Domain. (c) Nucleotide metabolism of GTP and dGTP with reactions catalyzed by protein complexes circled. The ABC transporter rnsBACD imports guanosine and deoxyguanosine in GSNabc and DGSNabc reactions
